TMCC2 (Homo sapiens): relations recorded in Comparative Toxicogenomics Database
Gene-to-gene relations here were derived automatically, often by joining two papers through a shared chemical. They need not mean that one gene acts on the other.

TMCC2 is affected by 15-acetyldeoxynivalenol [PMID 23792671]; 4,4'-sulfonyldiphenol [PMID 31601247]; Arsenic [PMID 25304211]; CGP 52608 [PMID 28238834]; FR900359 [PMID 37730182]; HC toxin [PMID 33770205]; S-(1,2-dichlorovinyl)-L-cysteine [PMID 35811015]; aflatoxin B1 [PMID 27153756, 30157460]; amiodarone [PMID 19774075]; aristolochic acid A [PMID 33212167]; benzo[a]pyrene [PMID 22228805, 27901495, 30157460, 32234424, 32417428]; benzo[e]pyrene [PMID 30157460]; bisphenol A [PMID 31601247]; butanal [PMID 26079696]; caffeine [PMID 18444173]; cisplatin [PMID 27392435]; diazinon [PMID 22964155]; doxorubicin [PMID 29803840]; genistein [PMID 18444173]; lipopolysaccharide [PMID 35811015]; methapyrilene [PMID 30157460]; panobinostat [PMID 33770205]; paracetamol [PMID 26690555]; perfluorooctanoic acid [PMID 36326898]; sodium arsenite [PMID 34032870].
TMCC2 is affected by sulforaphane [PMID 31838189]; sunitinib [PMID 31533062]; trichostatin A [PMID 28542535].
TMCC2 is in a complex with RORA.